Pathway figure: Tracking sub-clonal TP53 mutated tumor cells in human metastatic renal cell carcinoma
Paper: Tracking sub-clonal TP53 mutated tumor cells in human metastatic renal cell carcinoma. Guilhem Bousquet, et al. Oncotarget. 2015 Aug 7;6(22):19279-19289. PMC4662490, F3
Candidate Homo sapiens genes, from OCR of the figure and alias matching: CCNE1, CDK2, SFN, RPRM, ATM, GADD45G, ATR, FAS, BID, MYC, BAX, CYCS, CASP3, MDM2, ZMAT3, PERP, IGFBP3, MDM4, CD82, THBS1, SESN3, DDB2, TSC2, PTEN, STEAP3, PRCC

Caption: In tumor samples from patient 36, the TP53 cell signaling pathway is significantly altered in the metastasis and in the xenografts compared to the primary tumor, with 22 genes differentially expressed. The fold changes are indicated with a color gradient from blue (primary tumor) to pink (metastasis or xenografts). The fold changes are indicated with a color gradient from blue (metastasis or xenografts, CM or Xe) to pink (primary tumor, PRCC). When a gene is significantly overexpressed in the xenografts and in the lung metastasis, the box is colored blue (for example ATR). When significantly overexpressed in the primary tumor, the box is colored pink (for example BAX).
